trehalose PTS system EIIBC or EIIBCA component
KEGG ortholog K02819
Symbol: treB, treP
EC: 2.7.1.201

## Reactions catalysed
* alpha,alpha-Trehalose + Protein N(pi)-phospho-L-histidine <=> alpha,alpha'-Trehalose 6-phosphate + Protein histidine (R02780)

## Pathways
* Starch and sucrose metabolism (map00500)
* Phosphotransferase system (PTS) (map02060)

## Functional classification
* KEGG Orthology (KO) > Brite Hierarchies > Protein families: signaling and cellular processes > Transporters
* Enzymes > 2. Transferases > 2.7  Transferring phosphorus-containing groups > 2.7.1  Phosphotransferases with an alcohol group as acceptor > 2.7.1.201  protein-Npi-phosphohistidine---trehalose phosphotransferase
* Transporters > Phosphotransferase system (PTS) > Enzyme II > Trehalose-specific II component

## Genes in model organisms
* Escherichia coli K-12 MG1655: treB
* Bacillus subtilis subsp. subtilis 168: treP

## Cross-references
* COG: COG1264 COG1263 COG2190
* GO: 0008982 0015574 0090589
* TC: 4.A.1.2.4 4.A.1.2.8 4.A.1.2.13

## References
* Boos W et al. Trehalose transport and metabolism in Escherichia coli. J Bacteriol 172:3450-61 (1990) PMID:2160944
